Pathway figure: Real-Time Monitoring of Metabolism during Exercise by Exhaled Breath
Paper: PMC8709070
